Pathway figure: Molecular Mechanisms of Epithelial–Mesenchymal Transition in Retinal Pigment Epithelial Cells: Implications for Age-Related Macular Degeneration (AMD) Progression
Paper: Molecular Mechanisms of Epithelial–Mesenchymal Transition in Retinal Pigment Epithelial Cells: Implications for Age-Related Macular Degeneration (AMD) Progression. Na Wang, et al. Biomolecules. 2025 Jun;15(6). PMC12191313, F3
Text mining of the figure suggests these Homo sapiens genes: APC, CTNNB1, SMAD7, PGF, TNF, ZEB1, CDH1, HEY1

Caption: The crosstalk between TGF-β/SMAD, Wnt/β-catenin, Jagged/Notch and NF-κB signaling pathway and in EMT of AMD
